Organism: Homo sapiens

Regulation collected from pathway and interaction resources:
1. CDC42 (Cell division control protein 42 homolog) activates [this gene product] [SIGNOR; PMID 12612085]
2. RAC1 (Ras-related C3 botulinum toxin substrate 1) activates [this gene product] [SIGNOR; PMID 12612085]
3. E2F4 (Transcription factor E2F4) regulates transcription of [this gene product] [HTRIdb; PMID 17531812]
4. ESR1 (Estrogen receptor) regulates transcription of [this gene product] [HTRIdb; PMID 18414489]
5. Binding partners, no direction known: ANKRD44 [HPRD, Lit-BM-17; PMID 16555005]; ATXN7L3 [HPRD, SPIKE; PMID 16713569, 17145710]; MYL2 [HPRD, IntAct, Lit-BM-17; PMID 16555005]

Intercellular roles and location: intracellular, plasma membrane

Target: USP6
Identifier: P35125
Protein name: Ubiquitin carboxyl-terminal hydrolase 6